Organism: Homo sapiens

Complexes listed under this subunit:
1. [this subunit] x2 [PDB; PDB:8e4x, PDB:5hp2, PDB:9d5j, PDB:6vff, PDB:5hp3, PDB:8e0f, PDB:7kfn, PDB:6d06]

Subunit: ADARB1